# CAX1 homodimer
Organism: Arabidopsis thaliana
Complex Portal accession: CPX-1428
Assembly: Homodimer

Cation antiporter complex that facilitates influx of cations, mainly Ca(2+) ions, into the cell and proton out of the cell. Required for normal growth and ion homeostasis. Loss of CAX1 results in a significant alteration in flowering time and disruption in Ca(2)/H(+) antiport activity. The cax1 mutant displays reduced vacuolar Ca(2+)-ATPase activity and increased expression of CAX3 (Q93Z81) and CAX4 (Q945S5).

Properties: A 36-amino acid N-terminal regulatory region on CAX1 can specifically inhibit CAX1-mediated Ca(2+)/H(+) transport in Ca(2+) treated Arabidopsis roots.

Gene Ontology: plant-type vacuole membrane (GO:0009705); cellular calcium ion homeostasis (GO:0006874); calcium:proton antiporter activity (GO:0015369); cation transport (GO:0006812); lithium ion transport (GO:0010351); calcium:proton antiporter complex (GO:0061993)

Components:
- CAX1 (Vacuolar cation/proton exchanger 1, UniProt Q39253), 2 copies

Ligands: calcium(2+) (CHEBI:29108); H(+) (CHEBI:15378); cadmium(2+) (CHEBI:48775); zinc(2+) (CHEBI:29105); manganese(2+) (CHEBI:29035); sodium(1+) (CHEBI:29101); lithium(1+) (CHEBI:49713)
Evidence: biological system reconstruction evidence based on paralogy evidence used in manual assertion (ECO:0005546)
References: PMID 12006570